GTF3C4 (Homo sapiens): relations recorded in Comparative Toxicogenomics Database
Gene-to-gene relations here were derived automatically, often by joining two papers through a shared chemical. They need not mean that one gene acts on the other.

GTF3C4 has its expression controlled by PPARA [PMID 19710929].
GTF3C4 is affected by (-)-epigallocatechin 3-gallate [PMID 22079256]; 17beta-estradiol [PMID 23019147, 31614463]; 2,2',4,4'-Tetrabromodiphenyl ether [PMID 31675489]; 2,4,6-tribromophenol [PMID 31675489]; 2,4-dibromophenyl 2,4,6-tribromophenyl ether [PMID 31675489]; 3,3',5,5'-tetrabromobisphenol A [PMID 31675489]; Arsenic [PMID 25304211]; CGP 52608 [PMID 28238834]; FR900359 [PMID 37730182]; N(alpha)-methyl-L-tryptophan [PMID 31054353]; aflatoxin B1 [PMID 27153756]; all-trans-retinoic acid [PMID 33167477]; benzo[a]pyrene [PMID 20064835, 22228805]; bisphenol A [PMID 31675489]; cadmium dichloride [PMID 26472689]; cobalt dichloride [PMID 19320972]; copper(II) sulfate [PMID 19549813]; coumarin [PMID 35688186]; crotonaldehyde [PMID 20471460]; decabromodiphenyl ether [PMID 31675489]; ivermectin [PMID 32959892]; methyl methanesulfonate [PMID 23649840]; phenobarbital [PMID 19159669]; phenol [PMID 17547211]; pirinixic acid [PMID 19710929].
GTF3C4 is affected by potassium chromate [PMID 22079256]; silicon dioxide [PMID 25895662]; sunitinib [PMID 31533062]; valproic acid [PMID 23179753]; zoledronic acid [PMID 20977926].
GTF3C4 is in a complex with RORA.